Eucalyptol
Uraba lugens, Comparative Toxicogenomics Database, MeSH D000077591

Effects on cell and tissue processes:
- Eucalyptol results in increased detection of host, in Sensilla, Olfactory Receptor Neurons (PMID 25937382)
- Eucalyptol results in increased olfactory behavior, in Sensilla, Olfactory Receptor Neurons (PMID 25937382)
- [Eucalyptol results in increased sensory perception of chemical stimulus] which results in increased positive regulation of neuronal action potential, in Sensilla, Olfactory Receptor Neurons (PMID 25937382)
- Eucalyptol results in increased sensory perception of chemical stimulus, in Sensilla, Olfactory Receptor Neurons (PMID 25937382)
